Automatic matches of the figure's words to Homo sapiens gene names (unchecked): IL4, IGHE, SPACA9, SPG21, IL5, EOS, IKZF4, PRSS33, COL6A1, COL6A2, COL6A3, COL6A5, COL6A6, COL7A1, COL8A1, COL8A2, COL9A1, COL9A2, COL9A3, COL10A1, COL11A1, COL11A2, COL12A1, COL13A1, COL14A1, COL15A1, COL16A1, COL17A1, COL18A1, COL19A1, COL20A1, COL21A1, COL22A1, COL23A1, COL24A1, COL25A1, COL26A1, COL27A1, COL28A1, COL1A1, COL1A2, COL4A1, COL4A2, COL4A3, COL4A4, COL4A5, COL4A6, COL5A1, COL5A2, COL5A3, IL13

Caption: Concepts map of the type 2 inflammatory pathway in bronchial asthma and the mechanism of action of dupilumab. T helper 2 (Th2) cells and type 2 innate lymphoid cells (ILC2) release IL-4, IL-5, and IL-13. IL-4 primarily promotes B-cell IgE class switching and mast cell degranulation, whereas IL-5 drives eosinophil recruitment and survival. IL-13 induces goblet cell hyperplasia, airway smooth muscle hyperplasia, collagen deposition by fibroblasts, and FeNO production. These cytokines collectively sustain eosinophilic inflammation and promote eosinophil migration from the bloodstream into the airways. Redundancy is illustrated by gray dashed lines. Dupilumab, by blocking the IL-4 receptor α (IL-4Rα) subunit, inhibits IL-4 and IL-13 signaling, thereby reducing type 2 inflammation and its downstream effects (red lines)
Paper: Determinants of Clinical Remission in Dupilumab-Treated Severe Eosinophilic Asthma: A Real-World Retrospective Study. Matteo Bonato, et al. Biomedicines. 2025 Oct;13(10). PMC12562138, F5
Pathway figure: Concepts map of the type 2 inflammatory pathway in bronchial asthma and the mechanism of action of dupilumab
